Guanidine (cpd19240) in ModelSEED biochemistry

formula CH6N3, charge 1, mass 59.0; SMILES NC(N)=[NH2+]; InChIKey ZRALSGWEFCBTJO-UHFFFAOYSA-O

Synonyms: Carbamidine; [C(NH2)3](+); aminomethanamidine; diaminomethaniminium; guanidinium; iminourea

KEGG C17349; MetaCyc CPD-13517, CPD0-1470; ChEBI 30087

Formed in:
- O2 + 2-Oxoglutarate + L-Arginine => H2O + CO2 + Succinate + H+ + 1-Pyrroline-5-carboxylate + Guanidine (rxn16627, EC 1.14.11.34, 1.14.20.7)
- 3 O2 + 3 2-Oxoglutarate + L-Arginine + 3 H+ => 3 H2O + 7 CO2 + Succinate + 1-Pyrroline-5-carboxylate + 2 Ethylene + Guanidine (rxn22979)
- L-hydroxyarginine => H2O + H+ + 1-Pyrroline-5-carboxylate + Guanidine (rxn22980)
- L-Hydroxyarginine => H2O + H+ + 1-Pyrroline-5-carboxylate + Guanidine (rxn39995)
- beta-Hydroxyarginine => H2O + H+ + 1-Pyrroline-5-carboxylate + Guanidine (rxn44267)
- 2 H+ [outside] + Guanidine [inside] <=> 2 H+ [inside] + Guanidine [outside] (rxn46677)